Pathway figure: Causal pathway diagram
Paper: Epidemiology and outcomes of previously undiagnosed diabetes in older women with breast cancer: an observational cohort study based on SEER-Medicare. Robert I Griffiths, et al. BMC Cancer. 2012;12:613-613. PMC3575284, F1

Caption: Causal pathway diagram. Prior to finalizing the inclusion/exclusion criteria and hypotheses for this study, a causal diagram was developed to visually encode a priori assumptions about the relation between exposure (previously undiagnosed versus previously diagnosed diabetes), outcomes, and covariates, taking into account the strengths and limitations of the Surveillance, Epidemiology, and End Results (SEER) - Medicare database. The diagram depicts directed paths (a head-to-tail sequence of arrows, or a “one-way street”) between previously undiagnosed diabetes and both cancer stage at diagnosis and mortality. One of the directed paths between previously undiagnosed diabetes and mortality contains cancer stage as an intermediate variable. In other words, the impact of previously undiagnosed diabetes on mortality is partially explained by its intermediate impact on cancer stage. The other directed path contains no intermediate variables. In addition, the diagram depicts undirected paths (paths in which the arrows are not all head-to-tail) between previously undiagnosed diabetes and both cancer stage at diagnosis and mortality, which “flow through” patient demographic, socioeconomic, and clinical characteristics. In this instance, the undirected paths between previously undiagnosed diabetes, cancer stage, and mortality are biasing paths (and the variables on those paths are potential confounders) for the association between exposure and outcomes because they do not represent effects of previously undiagnosed diabetes on the outcomes, yet can contribute to (confound) the association between previously undiagnosed diabetes and outcomes. These should be “blocked” either by study design, including patient selection, or by adjustment in the analyses, to maximize the likelihood that the observed residual associations between exposure and outcomes are unbiased.
